Protoporphyrin-IX biosynthesis in Xanthomonas campestris pv. campestris (strain 8004)

Class: Porphyrin-containing compound metabolism

Sub-pathway: 5-aminolevulinate from L-glutamyl-tRNA(Glu)
Step 1 of 2: Glutamyl-tRNA reductase, gene hemA (XC_3362), UniProt Q4URB7, EC 1.2.1.70
  (S)-4-amino-5-oxopentanoate + tRNA(Glu) + NADP(+) = L-glutamyl-tRNA(Glu) + NADPH + H(+) [RHEA:12344]
  Evidence for the pathway: by sequence model
Step 2 of 2: Glutamate-1-semialdehyde 2,1-aminomutase, gene hemL (XC_0892), UniProt Q4UYA7, EC 5.4.3.8
  (S)-4-amino-5-oxopentanoate = 5-aminolevulinate [RHEA:14265]
  Cofactors: pyridoxal 5'-phosphate
  Location: Cytoplasm
  Evidence for the pathway: by sequence model

Sub-pathway: coproporphyrinogen-III from 5-aminolevulinate
Step 2 of 4: Porphobilinogen deaminase, gene hemC (XC_0649), UniProt Q4UYZ4, EC 2.5.1.61
  4 porphobilinogen + H2O = hydroxymethylbilane + 4 NH4(+) [RHEA:13185]
  Cofactors: dipyrromethane
  Evidence for the pathway: by sequence model
Step 4 of 4: Uroporphyrinogen decarboxylase, gene hemE (XC_1265), UniProt Q4UX89, EC 4.1.1.37
  uroporphyrinogen III + 4 H(+) = coproporphyrinogen III + 4 CO2 [RHEA:19865]
  Location: Cytoplasm
  Function: Catalyzes the decarboxylation of four acetate groups of uroporphyrinogen-III to yield coproporphyrinogen-III.
  Evidence for the pathway: by sequence model

Sub-pathway: protoporphyrinogen-IX from coproporphyrinogen-III (O2 route)
Step 1 of 1: Oxygen-dependent coproporphyrinogen-III oxidase, gene hemF (XC_4108), UniProt Q4UP76, EC 1.3.3.3
  coproporphyrinogen III + O2 + 2 H(+) = protoporphyrinogen IX + 2 CO2 + 2 H2O [RHEA:18257]
  Cofactors: a divalent metal cation
  Location: Cytoplasm
  Evidence for the pathway: by sequence model
